1D-1-Guanidino-1-deoxy-3-dehydro-scyllo-inositol (cpd02847) in ModelSEED biochemistry

formula C7H14N3O5, charge 1, mass 220.0; SMILES NC(=[NH2+])N[C@H]1[C@H](O)[C@@H](O)[C@H](O)C(=O)[C@@H]1O; InChIKey MMPAYJAQJWVMJV-URDJKYRMSA-O

Synonyms: 1D-1-guanidiniumyl-1-deoxy-3-dehydro-scyllo-inositol; 1D-1-guanidiniumyl-1-deoxy-3-dehydro-scyllo-inositol cation; Amidino-3-keto-scyllo-inosamine; D-1-guanidino-1-deoxy-3-dehydro-scyllo-inositol; amidino-3-keto-scyllo-inosamine; amino{[(1S,2S,3R,4S,6R)-2,3,4,6-tetrahydroxy-5-oxocyclohexyl]amino}methaniminium

KEGG C04673; MetaCyc D-1-GUANIDINO-1-DEOXY-3-DEHYDRO-SCYLLO-I; ChEBI 58291

Formed in:
- Pyruvate + 1D-1-Guanidino-3-amino-1,3-dideoxy-scyllo-inositol <=> L-Alanine + 1D-1-Guanidino-1-deoxy-3-dehydro-scyllo-inositol (rxn02502, EC 2.6.1.56)
- 1-Guanidino-1-deoxy-scyllo-inositol => 2 H+ + 1D-1-Guanidino-1-deoxy-3-dehydro-scyllo-inositol (rxn15817)
- 1-Guanidino-1-deoxy-scyllo-inositol + Acceptor <=> 1D-1-Guanidino-1-deoxy-3-dehydro-scyllo-inositol + Donor-H2 (rxn43688)